Text mining of the figure suggests these Homo sapiens genes: TRAF2, XBP1, ATF6, SLC7A11, ATF4

Caption: The accumulation of unfolded proteins in the endoplasmic reticulum lumen induces ER stress, leading to the dissociation of BiP from IRE1α, ATF6, and PERK. This activates the three pathways, resulting in the unfolded protein response, which in turns stimulates many underlying pathways and mechanisms that contribute to increased chemotherapeutic resistance in HCC. IRE1α mainly leads to DNA repair and inhibition of apoptosis trough the activation of the TRAF2/JNK pathway, but also the alteration of drug transport through XBP1 splicing and Nrf2 activation. ATF6 on its turn activates p58 via proteolytic cleavage. Finally, PERK is mainly responsible for the mechanisms activating autophagy through the eif2-alpha/ATF4/CHOP axis and DNA repair (eif2-alpha/ATF4 pathway). It also inhibits ferroptosis via the eif2-alpha/ATF4 pathway.
Paper: Drug Resistance and Endoplasmic Reticulum Stress in Hepatocellular Carcinoma. Jaafar Khaled, et al. Cells. 2022 Feb;11(4):632. PMC8870354, F2
Pathway figure: Drug Resistance and Endoplasmic Reticulum Stress in Hepatocellular Carcinoma
